Hydrocortisone (part 3 of 4)
Homo sapiens, Comparative Toxicogenomics Database, MeSH D006854

- [4-(2-(5,6,7,8-tetrahydro-5,5,8,8-tetramethyl-2-naphthalenyl)-1-propenyl)benzoic acid co-treated with Chir 99021 co-treated with 3-(4-pyridyl)-1H-indole co-treated with Hydrocortisone co-treated with EGF protein co-treated with FGF9 protein] results in increased expression of TF mRNA (PMID 34480604)
- [4-(2-(5,6,7,8-tetrahydro-5,5,8,8-tetramethyl-2-naphthalenyl)-1-propenyl)benzoic acid co-treated with Chir 99021 co-treated with 3-(4-pyridyl)-1H-indole co-treated with Hydrocortisone co-treated with EGF protein co-treated with FGF9 protein] results in increased expression of TXNRD1 mRNA (PMID 34480604)
- [4-(2-(5,6,7,8-tetrahydro-5,5,8,8-tetramethyl-2-naphthalenyl)-1-propenyl)benzoic acid co-treated with Chir 99021 co-treated with 3-(4-pyridyl)-1H-indole co-treated with Hydrocortisone co-treated with EGF protein co-treated with FGF9 protein] results in increased expression of VCAM1 mRNA (PMID 34480604)
- [4-(2-(5,6,7,8-tetrahydro-5,5,8,8-tetramethyl-2-naphthalenyl)-1-propenyl)benzoic acid co-treated with Chir 99021 co-treated with 3-(4-pyridyl)-1H-indole co-treated with Hydrocortisone co-treated with EGF protein co-treated with FGF9 protein] results in increased expression of VGLL1 mRNA (PMID 34480604)
- [4-(2-(5,6,7,8-tetrahydro-5,5,8,8-tetramethyl-2-naphthalenyl)-1-propenyl)benzoic acid co-treated with Chir 99021 co-treated with 3-(4-pyridyl)-1H-indole co-treated with Hydrocortisone co-treated with EGF protein co-treated with FGF9 protein] results in increased expression of ZFAND2A mRNA (PMID 34480604)
- Gefitinib promotes the reaction [Hydrocortisone inhibits the reaction [EGF protein results in increased abundance of Dinoprostone]] (PMID 17805209)
- Hydrocortisone inhibits the reaction [EGF protein results in increased abundance of Dinoprostone] (PMID 17805209)
- Hydrocortisone inhibits the reaction [EGF protein results in increased expression of PTGS2 mRNA] (PMID 17805209)
- Indomethacin promotes the reaction [Hydrocortisone inhibits the reaction [EGF protein results in increased abundance of Dinoprostone]] (PMID 17805209)
- Hydrocortisone binds to and results in increased activity of ESR1 protein (PMID 12676605)
- [Rosiglitazone co-treated with TF protein co-treated with INS protein co-treated with Dexamethasone co-treated with 1-Methyl-3-isobutylxanthine co-treated with Hydrocortisone co-treated with Triiodothyronine] results in increased expression of FABP4 mRNA (PMID 33476690)
- Rosmarinic Acid inhibits the reaction [[Rosiglitazone co-treated with TF protein co-treated with INS protein co-treated with Dexamethasone co-treated with 1-Methyl-3-isobutylxanthine co-treated with Hydrocortisone co-treated with Triiodothyronine] results in increased expression of FABP4 mRNA] (PMID 33476690)
- [HIV Envelope Protein gp120 co-treated with Hydrocortisone] results in increased expression of FAS mRNA (PMID 11075952)
- Hydrocortisone promotes the reaction [Mitoxantrone results in increased expression of FAS] (PMID 9676859)
- NR3C1 protein affects the reaction [Hydrocortisone results in increased expression of FASN mRNA] (PMID 30776459)
- Orlistat inhibits the reaction [[Rosiglitazone co-treated with TF protein co-treated with INS protein co-treated with Dexamethasone co-treated with 1-Methyl-3-isobutylxanthine co-treated with Hydrocortisone co-treated with Triiodothyronine] results in increased expression of FASN mRNA] (PMID 33476690)
- Resveratrol inhibits the reaction [Hydrocortisone results in increased expression of FASN mRNA] (PMID 30776459)
- [Rosiglitazone co-treated with TF protein co-treated with INS protein co-treated with Dexamethasone co-treated with 1-Methyl-3-isobutylxanthine co-treated with Hydrocortisone co-treated with Triiodothyronine] results in increased expression of FASN mRNA (PMID 33476690)
- Rosmarinic Acid inhibits the reaction [[Rosiglitazone co-treated with TF protein co-treated with INS protein co-treated with Dexamethasone co-treated with 1-Methyl-3-isobutylxanthine co-treated with Hydrocortisone co-treated with Triiodothyronine] results in increased expression of FASN mRNA] (PMID 33476690)
- Hydrocortisone inhibits the reaction [[Antimony Potassium Tartrate results in increased abundance of antimonite] which results in decreased expression of FLG mRNA] (PMID 32076005)
- Mifepristone inhibits the reaction [Hydrocortisone results in increased expression of GNPAT mRNA] (PMID 25763180)
- Hydrocortisone results in increased expression of and results in increased activity of GSTA1 protein (PMID 11297599)
- SF1 protein inhibits the reaction [Hydrocortisone results in increased expression of HDAC1 mRNA] (PMID 34454011)
- IGF1 protein inhibits the reaction [Hydrocortisone results in decreased expression of HMGCR mRNA] (PMID 31075344)
- Mifepristone inhibits the reaction [Hydrocortisone results in decreased expression of HMGCR mRNA] (PMID 31075344)
- Dinoprostone promotes the reaction [HSD11B1 protein affects the oxidation of Hydrocortisone] (PMID 17761898)
- HSD11B1 protein affects the oxidation of Hydrocortisone (PMID 17761898)
- HSD11B1 protein results in increased chemical synthesis of Hydrocortisone (PMID 16054388, 16751407, 22178014)
- [HSD11B1 protein results in increased metabolism of Ketosteroids] which results in increased chemical synthesis of Hydrocortisone (PMID 22178014)
- HSD11B1 protein results in increased oxidation of Hydrocortisone (PMID 26859423)
- [HSD11B1 protein results in increased oxidation of Hydrocortisone] which results in increased chemical synthesis of Cortisone (PMID 26859423)
- [HSD11B1 protein results in increased reduction of Cortisone] which results in increased chemical synthesis of Hydrocortisone (PMID 26859423)
- Hydrocortisone promotes the reaction [[Progesterone co-treated with 8-Bromo Cyclic Adenosine Monophosphate] results in increased expression of HSD11B1 mRNA] (PMID 23275455)
- Mifepristone affects the reaction [Hydrocortisone affects the expression of HSD11B1 mRNA] (PMID 30528684)
- perfluorooctane sulfonic acid inhibits the reaction [Hydrocortisone results in increased expression of HSD11B1] (PMID 27288094)
- HSD11B2 protein binds to Hydrocortisone (PMID 22273746)
- HSD11B2 protein results in increased metabolism of Hydrocortisone (PMID 22796344)
- HSD11B2 protein results in increased oxidation of Hydrocortisone (PMID 26859423)
- [HSD11B2 protein results in increased oxidation of Hydrocortisone] which results in increased chemical synthesis of Cortisone (PMID 26859423)
- Mifepristone inhibits the reaction [Hydrocortisone results in decreased expression of HSD11B2 mRNA] (PMID 30528684)
- Ziram inhibits the reaction [HSD11B2 protein results in increased oxidation of Hydrocortisone] (PMID 26859423)
- Ziram inhibits the reaction [[HSD11B2 protein results in increased oxidation of Hydrocortisone] which results in increased chemical synthesis of Cortisone] (PMID 26859423)
- Hydrocortisone inhibits the reaction [Lipopolysaccharides results in increased expression of ICAM1 protein] (PMID 15358673)
- Hydrocortisone inhibits the reaction [TNF protein results in increased expression of ICAM1 protein] (PMID 9150321)
- Medroxyprogesterone Acetate inhibits the reaction [Hydrocortisone inhibits the reaction [Lipopolysaccharides results in increased expression of ICAM1 protein]] (PMID 15358673)
- IFNB1 protein inhibits the reaction [IGF2 protein results in increased secretion of Hydrocortisone] (PMID 23507702)
- IFNB1 protein results in decreased secretion of Hydrocortisone (PMID 23507702)
- Mitotane promotes the reaction [IFNB1 protein results in decreased secretion of Hydrocortisone] (PMID 23507702)
- [Hydrocortisone co-treated with Ionomycin co-treated with Tetradecanoylphorbol Acetate] results in increased expression of IFNG mRNA (PMID 29594315)
- Hydrocortisone inhibits the reaction [nickel sulfate results in increased secretion of IFNG protein] (PMID 15663561)
- Mifepristone inhibits the reaction [Hydrocortisone results in decreased expression of IGF1 mRNA] (PMID 30528684)
- NR3C1 protein affects the reaction [Hydrocortisone results in decreased expression of IGF1 mRNA] (PMID 32535229)
- NR3C1 protein affects the reaction [Hydrocortisone results in decreased expression of IGF1 protein] (PMID 32535229)
- Mifepristone affects the reaction [Hydrocortisone affects the expression of IGF1R mRNA] (PMID 30528684)
- IGF2 protein results in increased secretion of Hydrocortisone (PMID 23507702)
- Hydrocortisone promotes the reaction [Progesterone promotes the reaction [8-Bromo Cyclic Adenosine Monophosphate results in increased expression of IGFBP1 mRNA]] (PMID 23275455)
- Hydrocortisone affects the reaction [[Ionomycin co-treated with Tetradecanoylphorbol Acetate] results in increased secretion of IL10 protein] (PMID 29777833)
- [Rosiglitazone co-treated with TF protein co-treated with INS protein co-treated with Dexamethasone co-treated with 1-Methyl-3-isobutylxanthine co-treated with Hydrocortisone co-treated with Triiodothyronine] results in decreased expression of IL10 mRNA (PMID 33476690)
- Rosmarinic Acid inhibits the reaction [[Rosiglitazone co-treated with TF protein co-treated with INS protein co-treated with Dexamethasone co-treated with 1-Methyl-3-isobutylxanthine co-treated with Hydrocortisone co-treated with Triiodothyronine] results in decreased expression of IL10 mRNA] (PMID 33476690)
- [Rosiglitazone co-treated with TF protein co-treated with INS protein co-treated with Dexamethasone co-treated with 1-Methyl-3-isobutylxanthine co-treated with Hydrocortisone co-treated with Triiodothyronine] results in decreased expression of IL17A mRNA (PMID 33476690)
- Rosmarinic Acid inhibits the reaction [[Rosiglitazone co-treated with TF protein co-treated with INS protein co-treated with Dexamethasone co-treated with 1-Methyl-3-isobutylxanthine co-treated with Hydrocortisone co-treated with Triiodothyronine] results in decreased expression of IL17A mRNA] (PMID 33476690)
- Hydrocortisone inhibits the reaction [IL1A protein results in increased activity of MMP9 protein] (PMID 18722610)
- Hydrocortisone inhibits the reaction [IL1A protein results in increased expression of MMP9 mRNA] (PMID 18722610)
- Mifepristone inhibits the reaction [Hydrocortisone inhibits the reaction [IL1A protein results in increased activity of MMP9 protein]] (PMID 18722610)
- NR3C1 protein promotes the reaction [Hydrocortisone inhibits the reaction [IL1A protein results in increased activity of MMP9 protein]] (PMID 18722610)
- IL1B protein results in increased abundance of Hydrocortisone (PMID 12548226)
- [Rosiglitazone co-treated with TF protein co-treated with INS protein co-treated with Dexamethasone co-treated with 1-Methyl-3-isobutylxanthine co-treated with Hydrocortisone co-treated with Triiodothyronine] results in increased expression of IL1B mRNA (PMID 33476690)
- Rosmarinic Acid inhibits the reaction [[Rosiglitazone co-treated with TF protein co-treated with INS protein co-treated with Dexamethasone co-treated with 1-Methyl-3-isobutylxanthine co-treated with Hydrocortisone co-treated with Triiodothyronine] results in increased expression of IL1B mRNA] (PMID 33476690)
- Hydrocortisone affects the reaction [[Ionomycin co-treated with Tetradecanoylphorbol Acetate] results in increased secretion of IL2 protein] (PMID 29777833)
- [Hydrocortisone co-treated with Ionomycin co-treated with Tetradecanoylphorbol Acetate] results in decreased expression of IL2 mRNA (PMID 29594315)
- Hydrocortisone inhibits the reaction [nickel sulfate results in increased secretion of IL5 protein] (PMID 15663561)
- Octreotide inhibits the reaction [Hydrocortisone results in increased expression of INS protein] (PMID 7792821, 7917157)
- [Orlistat co-treated with Rosiglitazone co-treated with TF protein co-treated with INS protein co-treated with Dexamethasone co-treated with 1-Methyl-3-isobutylxanthine co-treated with Hydrocortisone co-treated with Triiodothyronine] results in decreased expression of NFE2L2 mRNA (PMID 33476690)
- [Orlistat co-treated with Rosiglitazone co-treated with TF protein co-treated with INS protein co-treated with Dexamethasone co-treated with 1-Methyl-3-isobutylxanthine co-treated with Hydrocortisone co-treated with Triiodothyronine] results in decreased expression of TGFB1 mRNA (PMID 33476690)
- Orlistat inhibits the reaction [[Rosiglitazone co-treated with TF protein co-treated with INS protein co-treated with Dexamethasone co-treated with 1-Methyl-3-isobutylxanthine co-treated with Hydrocortisone co-treated with Triiodothyronine] results in increased expression of PPARD mRNA] (PMID 33476690)
- Orlistat inhibits the reaction [[Rosiglitazone co-treated with TF protein co-treated with INS protein co-treated with Dexamethasone co-treated with 1-Methyl-3-isobutylxanthine co-treated with Hydrocortisone co-treated with Triiodothyronine] results in increased expression of UCP1 mRNA] (PMID 33476690)
- [Rosiglitazone co-treated with TF protein co-treated with INS protein co-treated with Dexamethasone co-treated with 1-Methyl-3-isobutylxanthine co-treated with Hydrocortisone co-treated with Triiodothyronine] results in increased expression of PPARA mRNA (PMID 33476690)
- [Rosiglitazone co-treated with TF protein co-treated with INS protein co-treated with Dexamethasone co-treated with 1-Methyl-3-isobutylxanthine co-treated with Hydrocortisone co-treated with Triiodothyronine] results in increased expression of PPARD mRNA (PMID 33476690)
- [Rosiglitazone co-treated with TF protein co-treated with INS protein co-treated with Dexamethasone co-treated with 1-Methyl-3-isobutylxanthine co-treated with Hydrocortisone co-treated with Triiodothyronine] results in increased expression of PPARGC1A mRNA (PMID 33476690)
- [Rosiglitazone co-treated with TF protein co-treated with INS protein co-treated with Dexamethasone co-treated with 1-Methyl-3-isobutylxanthine co-treated with Hydrocortisone co-treated with Triiodothyronine] results in increased expression of PPARG mRNA (PMID 33476690)
- [Rosiglitazone co-treated with TF protein co-treated with INS protein co-treated with Dexamethasone co-treated with 1-Methyl-3-isobutylxanthine co-treated with Hydrocortisone co-treated with Triiodothyronine] results in increased expression of PPARG protein (PMID 33476690)
- [Rosiglitazone co-treated with TF protein co-treated with INS protein co-treated with Dexamethasone co-treated with 1-Methyl-3-isobutylxanthine co-treated with Hydrocortisone co-treated with Triiodothyronine] results in increased expression of SREBF1 mRNA (PMID 33476690)
- [Rosiglitazone co-treated with TF protein co-treated with INS protein co-treated with Dexamethasone co-treated with 1-Methyl-3-isobutylxanthine co-treated with Hydrocortisone co-treated with Triiodothyronine] results in increased expression of UCP1 mRNA (PMID 33476690)
- Rosmarinic Acid affects the reaction [[Rosiglitazone co-treated with TF protein co-treated with INS protein co-treated with Dexamethasone co-treated with 1-Methyl-3-isobutylxanthine co-treated with Hydrocortisone co-treated with Triiodothyronine] results in increased expression of PPARGC1A mRNA] (PMID 33476690)
- [Rosmarinic Acid co-treated with Rosiglitazone co-treated with TF protein co-treated with INS protein co-treated with Dexamethasone co-treated with 1-Methyl-3-isobutylxanthine co-treated with Hydrocortisone co-treated with Triiodothyronine] results in decreased expression of NFE2L2 mRNA (PMID 33476690)
- [Rosmarinic Acid co-treated with Rosiglitazone co-treated with TF protein co-treated with INS protein co-treated with Dexamethasone co-treated with 1-Methyl-3-isobutylxanthine co-treated with Hydrocortisone co-treated with Triiodothyronine] results in decreased expression of TGFB1 mRNA (PMID 33476690)
- [Rosmarinic Acid co-treated with Rosiglitazone co-treated with TF protein co-treated with INS protein co-treated with Dexamethasone co-treated with 1-Methyl-3-isobutylxanthine co-treated with Hydrocortisone co-treated with Triiodothyronine] results in increased expression of NFKBIA mRNA (PMID 33476690)
- Rosmarinic Acid inhibits the reaction [[Rosiglitazone co-treated with TF protein co-treated with INS protein co-treated with Dexamethasone co-treated with 1-Methyl-3-isobutylxanthine co-treated with Hydrocortisone co-treated with Triiodothyronine] results in increased expression of PPARA mRNA] (PMID 33476690)
- Rosmarinic Acid inhibits the reaction [[Rosiglitazone co-treated with TF protein co-treated with INS protein co-treated with Dexamethasone co-treated with 1-Methyl-3-isobutylxanthine co-treated with Hydrocortisone co-treated with Triiodothyronine] results in increased expression of PPARD mRNA] (PMID 33476690)
- Rosmarinic Acid inhibits the reaction [[Rosiglitazone co-treated with TF protein co-treated with INS protein co-treated with Dexamethasone co-treated with 1-Methyl-3-isobutylxanthine co-treated with Hydrocortisone co-treated with Triiodothyronine] results in increased expression of PPARG protein] (PMID 33476690)
- Rosmarinic Acid inhibits the reaction [[Rosiglitazone co-treated with TF protein co-treated with INS protein co-treated with Dexamethasone co-treated with 1-Methyl-3-isobutylxanthine co-treated with Hydrocortisone co-treated with Triiodothyronine] results in increased expression of SREBF1 mRNA] (PMID 33476690)
- Rosmarinic Acid inhibits the reaction [[Rosiglitazone co-treated with TF protein co-treated with INS protein co-treated with Dexamethasone co-treated with 1-Methyl-3-isobutylxanthine co-treated with Hydrocortisone co-treated with Triiodothyronine] results in increased expression of UCP1 mRNA] (PMID 33476690)
- Hydrocortisone inhibits the reaction [[Antimony Potassium Tartrate results in increased abundance of antimonite] which results in decreased expression of KRT1 mRNA] (PMID 32076005)
- Hydrocortisone inhibits the reaction [[sodium arsenite results in increased abundance of arsenite] which results in decreased expression of KRT1 mRNA] (PMID 32076005)
- Hydrocortisone inhibits the reaction [[Antimony Potassium Tartrate results in increased abundance of antimonite] which results in decreased expression of KRT10 mRNA] (PMID 32076005)
- Hydrocortisone inhibits the reaction [[sodium arsenite results in increased abundance of arsenite] which results in decreased expression of KRT10 mRNA] (PMID 32076005)
- Mifepristone inhibits the reaction [Hydrocortisone results in decreased expression of LDLR mRNA] (PMID 31075344)
- Hydrocortisone results in decreased activity of and results in decreased expression of LPL protein (PMID 17549480)
- [Hydrocortisone results in increased activity of NR3C1 protein] inhibits the reaction [sulforaphane results in increased activity of NFE2L2 protein] (PMID 22606287)
- Mifepristone inhibits the reaction [Hydrocortisone results in increased expression of NFKBIA mRNA] (PMID 25763180)
- NPPA protein results in decreased secretion of Hydrocortisone (PMID 2434734, 2931268)
- 2,2',4,4',5-brominated diphenyl ether inhibits the reaction [Hydrocortisone results in increased activity of NR3C1 protein] (PMID 19672399)
- 3-phenoxybenzoic acid inhibits the reaction [Hydrocortisone results in increased activity of NR3C1 protein] (PMID 26647222)
- Atrazine inhibits the reaction [Hydrocortisone results in increased activity of NR3C1 protein] (PMID 26647222)
- bifenthrin inhibits the reaction [Hydrocortisone results in increased activity of NR3C1 protein] (PMID 26647222)
- bisphenol A analog inhibits the reaction [Hydrocortisone results in increased activity of NR3C1 protein] (PMID 30582956)
- bisphenol AF inhibits the reaction [Hydrocortisone binds to NR3C1 protein] (PMID 31195007)
- bisphenol AF inhibits the reaction [Hydrocortisone results in increased activity of NR3C1 protein] (PMID 30408883, 30582956)
- bisphenol A inhibits the reaction [Hydrocortisone binds to NR3C1 protein] (PMID 31195007)
- bisphenol A inhibits the reaction [Hydrocortisone results in increased activity of NR3C1 protein] (PMID 30408883, 30582956)
- bisphenol B inhibits the reaction [Hydrocortisone binds to NR3C1 protein] (PMID 31195007)
- bisphenol B inhibits the reaction [Hydrocortisone results in increased activity of NR3C1 protein] (PMID 30582956)
- bisphenol Z inhibits the reaction [Hydrocortisone binds to NR3C1 protein] (PMID 31195007)
- bisphenol Z inhibits the reaction [Hydrocortisone results in increased activity of NR3C1 protein] (PMID 30582956)
- croneton inhibits the reaction [Hydrocortisone results in increased activity of NR3C1 protein] (PMID 26647222)
- cyhalothrin inhibits the reaction [Hydrocortisone results in increased activity of NR3C1 protein] (PMID 26647222)
- cypermethrin inhibits the reaction [Hydrocortisone results in increased activity of NR3C1 protein] (PMID 26647222)
- DDT inhibits the reaction [Hydrocortisone results in increased activity of NR3C1 protein] (PMID 26647222)
- Dichlorodiphenyl Dichloroethylene inhibits the reaction [Hydrocortisone results in increased activity of NR3C1 protein] (PMID 26647222)
- Hydrocortisone binds to and affects the activity of NR3C1 protein (PMID 15883974)
- Hydrocortisone binds to and results in increased activity of NR3C1 protein (PMID 11956172)
- [Hydrocortisone co-treated with Progesterone] results in increased expression of NR3C1 mRNA (PMID 25056680)
- Hydrocortisone results in increased expression of and affects the localization of NR3C1 protein (PMID 30528684)
- Methoxychlor inhibits the reaction [Hydrocortisone results in increased activity of NR3C1 protein] (PMID 26647222)
- Mifepristone inhibits the reaction [Hydrocortisone affects the localization of NR3C1 protein] (PMID 30528684)
- Mifepristone inhibits the reaction [Hydrocortisone results in increased activity of NR3C1 protein] (PMID 19672399, 26647222, 26778350)
- N-dichlorofluoromethylthio-N',N'-dimethyl-N-p-tolylsulfamide inhibits the reaction [Hydrocortisone results in increased activity of NR3C1 protein] (PMID 26647222)
- NR3C1 gene polymorphism affects the abundance of Hydrocortisone (PMID 17716631)
- NR3C1 protein affects the reaction [Hydrocortisone results in decreased expression of SIRT1 mRNA] (PMID 30776459)
- NR3C1 protein affects the reaction [Hydrocortisone results in increased expression of SREBF1 mRNA] (PMID 30776459)
- NR3C1 protein alternative form inhibits the reaction [Hydrocortisone results in increased activity of NR3C1 protein alternative form] (PMID 15755863)
- o,p'-DDT inhibits the reaction [Hydrocortisone results in increased activity of NR3C1 protein] (PMID 26647222)
- pentabrominated diphenyl ether 100 inhibits the reaction [Hydrocortisone results in increased activity of NR3C1 protein] (PMID 19672399)
